# dihydroneopterin aldolase (dihydroneopterin aldolase 1, FOLB1, UniProt Q9SF23)

Organism: Arabidopsis thaliana
EC: 4.1.2.25; 5.1.99.-
Copies in the complex: 8

## Function
Dihydroneopterin aldolase 1 (DHNA), located in the cytosol, is an enzyme in pterin biosynthesis, which is a precursor in folate biosynthesis. The enzyme performs two functions: epimerizing 7,8-dihydroneopterin to form 7,8-dihydromonapterin and cleaving 7,8-dihydroneopterin or 7,8-dihydromonapterin to form hydroxymethyldihydropterin (HMDHP). Thus, the enzyme also exhibits 7,8-dihydroneopterin epimerase activity. In Arabidopsis thaliana, dihydroneopterin aldolase I is a homooctamer and is encoded by three differentially expressed genes (FOLB1, FOLB2, FOLB3).

## Reactions catalysed
7,8-Dihydroneopterin => HMDHP + Glycolaldehyde
7,8-Dihydroneopterin => 7,8-dihydromonapterin
7,8-dihydromonapterin => Glycolaldehyde + HMDHP